The Pseudomonas phage phiKMV (PpKMV holin) Family (TC 1.E.61)

Transporter Classification Database family. Class 1: Channels/Pores; subclass 1.E: Holins.

The Pseudomonas phage phiKMV (PpKMV holin) Family This family is small with only a few proteins, and the holins are also small, of about 66 aas with a single TMS.